Ortholog: cation-transporting P-type ATPase 13A3/4/5
KEGG ortholog K14951
Symbol: ATP13A3_4_5
EC: 7.2.2.-

[Diseases]
* Primary pulmonary hypertension (H01619)
* Pulmonary arterial hypertension (H01621)

[Functional classification]
* KEGG Orthology (KO) > Not Included in Pathway or Brite > Unclassified: metabolism > Enzymes with EC numbers

[Genes in model organisms]
* Homo sapiens (human): ATP13A5, ATP13A3, ATP13A4
* Mus musculus (house mouse): Atp13a4, Atp13a3, Atp13a5
* Rattus norvegicus (rat): Atp13a4, Atp13a5, Atp13a3
* Danio rerio (zebrafish): atp13a3

[Cross-references]
* GO: 0019829
* TC: 3.A.3.10

[References]
* Kwasnicka-Crawford DA et al. Characterization of a novel cation transporter ATPase gene (ATP13A4) interrupted by 3q25-q29 inversion in an individual with language delay. Genomics 86:182-94 (2005) doi:10.1016/j.ygeno.2005.04.002
